bisphenol A
Melanotaenia fluviatilis, Comparative Toxicogenomics Database, MeSH C006780

Bisphenol A affects the expression of mRNA:
- CYP19A1B (PMID 24898176)
